Organism: Homo sapiens
EC: 2.3.2.5
Specific function: Responsible for the biosynthesis of pyroglutamyl peptides.

Reactions
L-glutaminyl-peptide = 5-oxoprolyl-peptide + Ammonia (experimental data)

Associated metabolites
Ammonia

Gene Ontology
Biological process: peptidyl-pyroglutamic acid biosynthetic process, using glutaminyl-peptide cyclotransferase; proteolysis
Cellular component: Golgi apparatus; Golgi membrane; integral to membrane
Molecular function: zinc ion binding; peptidase activity; metal ion binding; glutaminyl-peptide cyclotransferase activity

Protein: Glutaminyl-peptide cyclotransferase-like protein (gene QPCTL, UniProt Q9NXS2, HMDBP11905, locus 19q13.32); also called Golgi-resident glutaminyl-peptide cyclotransferase, isoQC, gQC